Possible Homo sapiens genes, matched automatically to the figure's text: LYN, SYK, BTK

Caption: The signaling pathway from the upstream protein-tyrosine kinases, Lyn/Syk/Btk, to cytokine gene expression through intermediate signaling proteins, PKCβI/JNK. For the sake of simplicity, potential contribution of PKCα and PKCβII to JNK activation is omitted here. Signaling proteins are depicted in bold letters and nonprotein messengers in plain letters. Direct signal transmission by catalytic function is indicated by solid lines and indirect transmission by dashed lines.
Paper: Regulation of protein kinase CβI by two protein-tyrosine kinases, Btk and Syk. Yuko Kawakami, et al. Proc Natl Acad Sci U S A. 2000 Jun 20;97(13):7423-7428. PMC16561, Figure 6
Pathway figure: The signaling pathway from the upstream protein-tyrosine kinases, Lyn/Syk/Btk, to cytokine gene expression through intermediate signaling proteins, PKCBI/JNK
